MNXR157477: reaction in the MetaNetX namespace

Reaction: L-fuculose (MNXM1101253) [side 1] + phosphoenolpyruvate (MNXM73) [side 2] = pyruvate (MNXM23) [side 2] + L-fuculose 1-phosphate (MNXM731750) [side 2]
Mass and charge balanced. Transport between compartments.
Compounds:
- L-fuculose (MNXM1101253; chebi:17617), C6H12O5, charge 0, SMILES C[C@H](O)[C@@H](O)[C@@H](O)C(=O)CO
- phosphoenolpyruvate (MNXM73; chebi:58702), C3H2O6P, charge -3, SMILES C=C(OP(=O)([O-])[O-])C(=O)[O-]
- pyruvate (MNXM23; chebi:15361), C3H3O3, charge -1, SMILES CC(=O)C(=O)[O-]
- L-fuculose 1-phosphate (MNXM731750; chebi:57846), C6H11O8P, charge -2, SMILES C[C@H](O)[C@@H](O)[C@@H](O)C(=O)COP(=O)([O-])[O-]

The same reaction in each source database:
- BiGG FUCpts: L-Fuculose 1-phosphate [cytosol] + Pyruvate [cytosol] = Phosphoenolpyruvate [cytosol] + L-fuculose [extracellular]
